Ortholog: Flavivirus non-structural protein 1
KEGG ortholog K25327
Symbol: NS1

Pathways
- Viral replication (map03240)
- Virion - Flavivirus and Alphavirus (map03264)
